Compound: alpha,alpha'-Trehalose 6-mycolate
KEGG compound C04218

## Properties
  Formula: C44H82O13
  Exact mass: 818.5755
  Mol weight: 819.11

## Reactions
  2 alpha,alpha'-Trehalose 6-mycolate <=> alpha,alpha-Trehalose + alpha,alpha'-Trehalose 6,6'-bismycolate (R07248, EC 2.3.1.122)

## Classification
  Lipids > FA  Fatty acyls > FA01 Fatty Acids and Conjugates > FA0116 Mycolic acids
  Lipids > SL  Saccharolipids > SL03 Acyltrehaloses

## Cross-references
  PubChem: 6891
  ChEBI: 18234
  LIPIDMAPS: LMFA01160001
  J-GLOBAL: J2.747.681C
